Compound: Protogracillin
KEGG compound C08908

Properties:
Formula: C51H84O23
Exact mass: 1064.5403
Mol weight: 1065.20

Classification:
Phytochemical compounds > Terpenoids > Steroids > Furostan
Glycosides > O-glycosides > Saponins > Steroid

Cross-references:
CAS: 54848-30-5
PubChem: 11100
KNApSAcK: C00003586
NIKKAJI: J687.535A
